A KEGG ortholog group

## Functional classification
* KEGG Orthology (KO) > Not Included in Pathway or Brite > Unclassified: genetic information processing > Viral proteins

This ortholog is Salmonella phage homing endonuclease.
KEGG ortholog K27233
